A compound

## Properties
  Formula: C3H9O5P
  Exact mass: 156.0188
  Mol weight: 156.0743

## Reactions
  this compound + NAD+ <=> Hydroxyacetone phosphate + NADH + H+ (R04236, EC 1.1.1.7)

The compound described above: Propane-1,2-diol 1-phosphate
KEGG compound C03894

## Cross-references
  PubChem: 6626
  ChEBI: 18025
  NIKKAJI: J1.270.503D
